MNXR149410: R05895

Reaction: Protoemetine (MNXM1108079) + tryptamine (MNXM806) = H(+) (MNXM1) + Deoxytubulosine (MNXM6236) + H2O (WATER)
Mass and charge balanced.

The same reaction in each source database:
- ModelSEED rxn04124: Tryptamine + Protoemetine = H2O + Deoxytubulosine
- ModelSEED rxn06992 (R05895): Tryptamine + Protoemetine = H2O + Deoxytubulosine
